APC;SLC;SLC7
Organism: Homo sapiens
Source: Almen2009, classes

Members (12):
SLC7A1, SLC7A10, SLC7A11, SLC7A13, SLC7A14, SLC7A3, SLC7A4, SLC7A5P2, SLC7A6, SLC7A7, SLC7A8, SLC7A9